A lipid-related gene of Rattus norvegicus (LIPID MAPS Proteome Database).

Similarity: Contains 2 ANK repeats
KEGG pathways: Nicotinate and nicotinamide metabolism; Peroxisome
GO function: NADH pyrophosphatase activity (IEA); metal ion binding (IEA)
GO process: NAD catabolic process (IEA); NADP catabolic process (IEA)
GO component: nucleus (IEA); peroxisome (IEA)
Domains: Ankyrin repeat; Ankyrin repeat-containing domain; NADH pyrophosphatase-like, N-terminal; NUDIX hydrolase domain; NUDIX hydrolase domain-like; NUDIX hydrolase, conserved site; Zinc ribbon, NADH pyrophosphatase

The entry described above is Nudt12, nudix (nucleoside diphosphate linked moiety X)-type motif 12 (Rattus norvegicus).